petrosaspongiolide m
Homo sapiens, Comparative Toxicogenomics Database, MeSH C118309

Petrosaspongiolide m results in decreased activity of protein:
- PLA2G2A (PMID 15177302)
